Succimer (part 2 of 6)
Mus musculus, Comparative Toxicogenomics Database, MeSH D004113

- [Succimer binds to Magnetite Nanoparticles] which results in increased expression of CPD mRNA (PMID 21641980)
- [Succimer co-treated with Magnetite Nanoparticles] results in decreased expression of CPD mRNA (PMID 26378955)
- [Succimer co-treated with Magnetite Nanoparticles] results in decreased expression of CPN1 mRNA (PMID 26378955)
- [Succimer binds to Magnetite Nanoparticles] which results in increased expression of CPNE2 mRNA (PMID 21641980)
- [Succimer co-treated with Magnetite Nanoparticles] results in decreased expression of CREBBP mRNA (PMID 26378955)
- [Succimer co-treated with Magnetite Nanoparticles] results in increased expression of CRIM1 mRNA (PMID 26378955)
- [Succimer co-treated with Magnetite Nanoparticles] results in decreased expression of CSAD mRNA (PMID 26378955)
- [Succimer co-treated with Magnetite Nanoparticles] results in increased expression of CSF1 mRNA (PMID 26378955)
- [Succimer binds to Magnetite Nanoparticles] which results in increased expression of CSF3 mRNA (PMID 21641980)
- [Succimer binds to Magnetite Nanoparticles] which results in decreased expression of CSGALNACT2 mRNA (PMID 21641980)
- [Succimer co-treated with Magnetite Nanoparticles] results in decreased expression of CSGALNACT2 mRNA (PMID 26378955)
- [Succimer binds to Magnetite Nanoparticles] which results in increased expression of CSN3 mRNA (PMID 21641980)
- [Succimer binds to Magnetite Nanoparticles] which results in increased expression of CSPRS mRNA (PMID 21641980)
- [Succimer co-treated with Magnetite Nanoparticles] results in decreased expression of CSRP2 mRNA (PMID 26378955)
- [Succimer co-treated with Magnetite Nanoparticles] results in decreased expression of CST7 mRNA (PMID 26378955)
- [Succimer binds to Magnetite Nanoparticles] which results in decreased expression of CSTF3 mRNA (PMID 21641980)
- [Succimer binds to Magnetite Nanoparticles] which results in decreased expression of CTCF mRNA (PMID 21641980)
- [Succimer co-treated with Magnetite Nanoparticles] affects the expression of CTCF mRNA (PMID 26378955)
- [Succimer binds to Magnetite Nanoparticles] which results in decreased expression of CTDSPL2 mRNA (PMID 21641980)
- [Succimer binds to Magnetite Nanoparticles] which results in increased expression of CTH mRNA (PMID 21641980)
- [Succimer co-treated with Magnetite Nanoparticles] results in increased expression of CTH mRNA (PMID 26378955)
- [Succimer co-treated with Magnetite Nanoparticles] results in increased expression of CTLA2A mRNA (PMID 26378955)
- [Succimer co-treated with Magnetite Nanoparticles] results in increased expression of CTLA2B mRNA (PMID 26378955)
- [Succimer binds to Magnetite Nanoparticles] which results in decreased expression of CTSB mRNA (PMID 21641980)
- [Succimer co-treated with Magnetite Nanoparticles] affects the expression of CTSB mRNA (PMID 26378955)
- [Succimer binds to Magnetite Nanoparticles] which results in decreased expression of CTSF mRNA (PMID 21641980)
- [Succimer co-treated with Magnetite Nanoparticles] results in decreased expression of CTSF mRNA (PMID 26378955)
- [Succimer co-treated with Magnetite Nanoparticles] results in increased expression of CTSK mRNA (PMID 26378955)
- [Succimer binds to Magnetite Nanoparticles] which results in decreased expression of CTTNBP2NL mRNA (PMID 21641980)
- [Succimer binds to Magnetite Nanoparticles] which results in decreased expression of CUL3 mRNA (PMID 21641980)
- [Succimer binds to Magnetite Nanoparticles] which results in decreased expression of CUX1 mRNA (PMID 21641980)
- [Succimer binds to Magnetite Nanoparticles] which results in decreased expression of CWC22 mRNA (PMID 21641980)
- [Succimer binds to Magnetite Nanoparticles] which results in decreased expression of CX3CR1 mRNA (PMID 21641980)
- [Succimer co-treated with Magnetite Nanoparticles] results in increased expression of CXCL1 mRNA (PMID 26378955)
- [Succimer binds to Magnetite Nanoparticles] which results in increased expression of CXCL10 mRNA (PMID 21641980)
- [Succimer co-treated with Magnetite Nanoparticles] results in increased expression of CXCL10 mRNA (PMID 26378955)
- [Succimer co-treated with Magnetite Nanoparticles] results in increased expression of CXCL13 mRNA (PMID 26378955)
- [Succimer co-treated with Magnetite Nanoparticles] results in decreased expression of CXCL15 mRNA (PMID 26378955)
- [Succimer binds to Magnetite Nanoparticles] which results in decreased expression of CXCL16 mRNA (PMID 21641980)
- [Succimer co-treated with Magnetite Nanoparticles] affects the expression of CXCL16 mRNA (PMID 26378955)
- [Succimer binds to Magnetite Nanoparticles] which results in increased expression of CXCL2 mRNA (PMID 21641980)
- [Succimer co-treated with Magnetite Nanoparticles] results in increased expression of CXCL2 mRNA (PMID 26378955)
- [Succimer co-treated with Magnetite Nanoparticles] results in increased expression of CXCL5 mRNA (PMID 26378955)
- [Succimer co-treated with Magnetite Nanoparticles] results in decreased expression of CYP1A1 mRNA (PMID 26378955)
- [Succimer co-treated with Magnetite Nanoparticles] results in decreased expression of CYP20A1 mRNA (PMID 26378955)
- [Succimer binds to Magnetite Nanoparticles] which results in increased expression of CYP2B10 mRNA (PMID 21641980)
- [Succimer co-treated with Magnetite Nanoparticles] results in increased expression of CYP2B10 mRNA (PMID 26378955)
- [Succimer binds to Magnetite Nanoparticles] which results in increased expression of CYP2C55 mRNA (PMID 21641980)
- [Succimer co-treated with Magnetite Nanoparticles] results in increased expression of CYP2C55 mRNA (PMID 26378955)
- [Succimer co-treated with Magnetite Nanoparticles] results in decreased expression of CYP2C68 mRNA (PMID 26378955)
- [Succimer co-treated with Magnetite Nanoparticles] results in increased expression of CYP2S1 mRNA (PMID 26378955)
- [Succimer co-treated with Magnetite Nanoparticles] results in increased expression of CYP4B1 mRNA (PMID 26378955)
- [Succimer binds to Magnetite Nanoparticles] which results in increased expression of CYP4F39 mRNA (PMID 21641980)
- [Succimer co-treated with Magnetite Nanoparticles] results in increased expression of CYP4F39 mRNA (PMID 26378955)
- [Succimer co-treated with Magnetite Nanoparticles] results in increased expression of CYP4V3 mRNA (PMID 26378955)
- [Succimer binds to Magnetite Nanoparticles] which results in decreased expression of CYP51 mRNA (PMID 21641980)
- [Succimer co-treated with Magnetite Nanoparticles] results in decreased expression of CYP51 mRNA (PMID 26378955)
- [Succimer co-treated with Magnetite Nanoparticles] results in decreased expression of CYP7B1 mRNA (PMID 26378955)
- [Succimer binds to Magnetite Nanoparticles] which results in decreased expression of CYRIB mRNA (PMID 21641980)
- [Succimer binds to Magnetite Nanoparticles] which results in decreased expression of D10ERTD709E mRNA (PMID 21641980)
- [Succimer binds to Magnetite Nanoparticles] which results in decreased expression of D13ERTD666E mRNA (PMID 21641980)
- [Succimer binds to Magnetite Nanoparticles] which results in decreased expression of D13ERTD787E mRNA (PMID 21641980)
- [Succimer binds to Magnetite Nanoparticles] which results in decreased expression of D2ERTD612E mRNA (PMID 21641980)
- [Succimer binds to Magnetite Nanoparticles] which results in decreased expression of D3WSU106E mRNA (PMID 21641980)
- [Succimer binds to Magnetite Nanoparticles] which results in increased expression of D4ERTD117E mRNA (PMID 21641980)
- [Succimer binds to Magnetite Nanoparticles] which results in decreased expression of D9ERTD306E mRNA (PMID 21641980)
- [Succimer binds to Magnetite Nanoparticles] which results in increased expression of DAAM1 mRNA (PMID 21641980)
- [Succimer binds to Magnetite Nanoparticles] which results in decreased expression of DAB2 mRNA (PMID 21641980)
- [Succimer binds to Magnetite Nanoparticles] which results in increased expression of DCBLD2 mRNA (PMID 21641980)
- [Succimer binds to Magnetite Nanoparticles] which results in increased expression of DCSTAMP mRNA (PMID 21641980)
- [Succimer binds to Magnetite Nanoparticles] which results in decreased expression of DDIT3 mRNA (PMID 21641980)
- [Succimer binds to Magnetite Nanoparticles] which results in decreased expression of DDX46 mRNA (PMID 21641980)
- [Succimer binds to Magnetite Nanoparticles] which results in decreased expression of DDX50 mRNA (PMID 21641980)
- [Succimer binds to Magnetite Nanoparticles] which results in decreased expression of DEPTOR mRNA (PMID 21641980)
- [Succimer co-treated with Magnetite Nanoparticles] results in decreased expression of DHCR24 mRNA (PMID 26378955)
- [Succimer binds to Magnetite Nanoparticles] which results in increased expression of DHX58 mRNA (PMID 21641980)
- [Succimer co-treated with Magnetite Nanoparticles] results in increased expression of DHX58 mRNA (PMID 26378955)
- [Succimer binds to Magnetite Nanoparticles] which results in decreased expression of DHX9 mRNA (PMID 21641980)
- [Succimer binds to Magnetite Nanoparticles] which results in decreased expression of DKC1 mRNA (PMID 21641980)
- [Succimer binds to Magnetite Nanoparticles] which results in decreased expression of DLAT mRNA (PMID 21641980)
- [Succimer co-treated with Magnetite Nanoparticles] results in decreased expression of DMPK mRNA (PMID 26378955)
- [Succimer binds to Magnetite Nanoparticles] which results in decreased expression of DNAJA1 mRNA (PMID 21641980)
- [Succimer co-treated with Magnetite Nanoparticles] results in decreased expression of DNAJA1 mRNA (PMID 26378955)
- [Succimer binds to Magnetite Nanoparticles] which results in decreased expression of DNAJC2 mRNA (PMID 21641980)
- [Succimer co-treated with Magnetite Nanoparticles] results in decreased expression of DNAJC21 mRNA (PMID 26378955)
- [Succimer binds to Magnetite Nanoparticles] which results in decreased expression of DNAJC3 mRNA (PMID 21641980)
- [Succimer binds to Magnetite Nanoparticles] which results in increased expression of DNAJC5 mRNA (PMID 21641980)
- [Succimer co-treated with Magnetite Nanoparticles] results in increased expression of DNAJC5 mRNA (PMID 26378955)
- [Succimer binds to Magnetite Nanoparticles] which results in increased expression of DNMT3L mRNA (PMID 21641980)
- [Succimer co-treated with Magnetite Nanoparticles] results in increased expression of DNMT3L mRNA (PMID 26378955)
- [Succimer binds to Magnetite Nanoparticles] which results in decreased expression of DOCK10 mRNA (PMID 21641980)
- [Succimer co-treated with Magnetite Nanoparticles] results in decreased expression of DPH3 mRNA (PMID 26378955)
- [Succimer binds to Magnetite Nanoparticles] which results in decreased expression of DPH5 mRNA (PMID 21641980)
- [Succimer binds to Magnetite Nanoparticles] which results in increased expression of DPYS mRNA (PMID 21641980)
- [Succimer co-treated with Magnetite Nanoparticles] results in increased expression of DPYS mRNA (PMID 26378955)
- [Succimer co-treated with Magnetite Nanoparticles] results in increased expression of DSC2 mRNA (PMID 26378955)
- [Succimer binds to Magnetite Nanoparticles] which results in decreased expression of DSCC1 mRNA (PMID 21641980)
- [Succimer co-treated with Magnetite Nanoparticles] results in increased expression of DSG2 mRNA (PMID 26378955)
- [Succimer binds to Magnetite Nanoparticles] which results in decreased expression of DTL mRNA (PMID 21641980)
- [Succimer co-treated with Magnetite Nanoparticles] results in increased expression of DTX1 mRNA (PMID 26378955)
- [Succimer binds to Magnetite Nanoparticles] which results in increased expression of DUSP1 mRNA (PMID 21641980)
- [Succimer binds to Magnetite Nanoparticles] which results in increased expression of DUSP14 mRNA (PMID 21641980)
- [Succimer binds to Magnetite Nanoparticles] which results in increased expression of DUSP6 mRNA (PMID 21641980)
- [Succimer binds to Magnetite Nanoparticles] which results in decreased expression of DZIP3 mRNA (PMID 21641980)
- [Succimer co-treated with Magnetite Nanoparticles] results in decreased expression of DZIP3 mRNA (PMID 26378955)
- [Succimer binds to Magnetite Nanoparticles] which results in decreased expression of E2F2 mRNA (PMID 21641980)
- [Succimer binds to Magnetite Nanoparticles] which results in decreased expression of E2F7 mRNA (PMID 21641980)
- [Succimer binds to Magnetite Nanoparticles] which results in decreased expression of E2F8 mRNA (PMID 21641980)
- [Succimer binds to Magnetite Nanoparticles] which results in decreased expression of ECT2 mRNA (PMID 21641980)
- [Succimer binds to Magnetite Nanoparticles] which results in increased expression of EDIL3 mRNA (PMID 21641980)
- [Succimer co-treated with Magnetite Nanoparticles] results in increased expression of EDIL3 mRNA (PMID 26378955)
- [Succimer binds to Magnetite Nanoparticles] which results in increased expression of EEF1D mRNA (PMID 21641980)
- [Succimer binds to Magnetite Nanoparticles] which results in decreased expression of EEIG2 mRNA (PMID 21641980)
- [Succimer binds to Magnetite Nanoparticles] which results in decreased expression of EFCAB7 mRNA (PMID 21641980)
- [Succimer co-treated with Magnetite Nanoparticles] results in decreased expression of EFCAB7 mRNA (PMID 26378955)
- [Succimer co-treated with Magnetite Nanoparticles] results in decreased expression of EGLN3 mRNA (PMID 26378955)
- [Succimer binds to Magnetite Nanoparticles] which results in decreased expression of EGR2 mRNA (PMID 21641980)
- [Succimer binds to Magnetite Nanoparticles] which results in increased expression of EGR2 mRNA (PMID 21641980)
- [Succimer co-treated with Magnetite Nanoparticles] results in increased expression of EGR2 mRNA (PMID 26378955)
- [Succimer co-treated with Magnetite Nanoparticles] results in decreased expression of EGR3 mRNA (PMID 26378955)
- [Succimer binds to Magnetite Nanoparticles] which results in increased expression of EHD1 mRNA (PMID 21641980)
- [Succimer co-treated with Magnetite Nanoparticles] results in increased expression of EHD1 mRNA (PMID 26378955)
- [Succimer co-treated with Magnetite Nanoparticles] results in decreased expression of EHD2 mRNA (PMID 26378955)
- [Succimer co-treated with Magnetite Nanoparticles] results in increased expression of EIF2AK2 mRNA (PMID 26378955)
- [Succimer binds to Magnetite Nanoparticles] which results in decreased expression of EIF2S1 mRNA (PMID 21641980)
- [Succimer binds to Magnetite Nanoparticles] which results in decreased expression of EIF2S3Y mRNA (PMID 21641980)
- [Succimer binds to Magnetite Nanoparticles] which results in decreased expression of EIF3A mRNA (PMID 21641980)
- [Succimer binds to Magnetite Nanoparticles] which results in increased expression of ELL2 mRNA (PMID 21641980)
- [Succimer binds to Magnetite Nanoparticles] which results in decreased expression of ELOC mRNA (PMID 21641980)
- [Succimer binds to Magnetite Nanoparticles] which results in decreased expression of ELOVL6 mRNA (PMID 21641980)
- [Succimer binds to Magnetite Nanoparticles] which results in decreased expression of ENDOD1 mRNA (PMID 21641980)
- [Succimer co-treated with Magnetite Nanoparticles] affects the expression of ENDOD1 mRNA (PMID 26378955)
- [Succimer co-treated with Magnetite Nanoparticles] results in increased expression of ENO2 mRNA (PMID 26378955)
- [Succimer co-treated with Magnetite Nanoparticles] results in decreased expression of ENPP2 mRNA (PMID 26378955)
- [Succimer binds to Magnetite Nanoparticles] which results in decreased expression of EPB41L2 mRNA (PMID 21641980)
- [Succimer binds to Magnetite Nanoparticles] which results in increased expression of EPHA8 mRNA (PMID 21641980)
- [Succimer co-treated with Magnetite Nanoparticles] results in increased expression of EPS15 mRNA (PMID 26378955)
- [Succimer binds to Magnetite Nanoparticles] which results in increased expression of EPSTI1 mRNA (PMID 21641980)
- [Succimer binds to Magnetite Nanoparticles] which results in decreased expression of ERN1 mRNA (PMID 21641980)
- [Succimer co-treated with Magnetite Nanoparticles] results in decreased expression of ERN1 mRNA (PMID 26378955)
- [Succimer co-treated with Magnetite Nanoparticles] results in increased expression of ERO1A mRNA (PMID 26378955)
- [Succimer binds to Magnetite Nanoparticles] which results in decreased expression of ESCO2 mRNA (PMID 21641980)
- [Succimer co-treated with Magnetite Nanoparticles] results in decreased expression of ESCO2 mRNA (PMID 26378955)
- [Succimer binds to Magnetite Nanoparticles] which results in increased expression of ESD mRNA (PMID 21641980)
- [Succimer binds to Magnetite Nanoparticles] which results in increased expression of ETS2 mRNA (PMID 21641980)
- [Succimer binds to Magnetite Nanoparticles] which results in increased expression of EVA1B mRNA (PMID 21641980)
- [Succimer binds to Magnetite Nanoparticles] which results in decreased expression of EVI5 mRNA (PMID 21641980)
- [Succimer binds to Magnetite Nanoparticles] which results in decreased expression of EXO1 mRNA (PMID 21641980)
- [Succimer co-treated with Magnetite Nanoparticles] results in decreased expression of EXO1 mRNA (PMID 26378955)
- [Succimer binds to Magnetite Nanoparticles] which results in decreased expression of EXOSC1 mRNA (PMID 21641980)
- [Succimer binds to Magnetite Nanoparticles] which results in decreased expression of EYA4 mRNA (PMID 21641980)
- [Succimer co-treated with Magnetite Nanoparticles] results in decreased expression of EYA4 mRNA (PMID 26378955)
- [Succimer co-treated with Magnetite Nanoparticles] results in increased expression of F3 mRNA (PMID 26378955)
- [Succimer binds to Magnetite Nanoparticles] which results in increased expression of FABP4 mRNA (PMID 21641980)
- [Succimer co-treated with Magnetite Nanoparticles] results in decreased expression of FAHD2A mRNA (PMID 26378955)
- [Succimer binds to Magnetite Nanoparticles] which results in decreased expression of FAM13B mRNA (PMID 21641980)
- [Succimer binds to Magnetite Nanoparticles] which results in decreased expression of FAM13C mRNA (PMID 21641980)
- [Succimer co-treated with Magnetite Nanoparticles] results in decreased expression of FAM162A mRNA (PMID 26378955)
- [Succimer binds to Magnetite Nanoparticles] which results in decreased expression of FAM199X mRNA (PMID 21641980)
- [Succimer binds to Magnetite Nanoparticles] which results in increased expression of FAM20C mRNA (PMID 21641980)
- [Succimer co-treated with Magnetite Nanoparticles] results in increased expression of FAM20C mRNA (PMID 26378955)
- [Succimer binds to Magnetite Nanoparticles] which results in decreased expression of FAM76B mRNA (PMID 21641980)
- [Succimer binds to Magnetite Nanoparticles] which results in decreased expression of FANCB mRNA (PMID 21641980)
- [Succimer binds to Magnetite Nanoparticles] which results in decreased expression of FAR1 mRNA (PMID 21641980)
- [Succimer binds to Magnetite Nanoparticles] which results in increased expression of FAS mRNA (PMID 21641980)
- [Succimer co-treated with Magnetite Nanoparticles] results in increased expression of FAS mRNA (PMID 26378955)
- [Succimer binds to Magnetite Nanoparticles] which results in increased expression of FBXO15 mRNA (PMID 21641980)
- [Succimer binds to Magnetite Nanoparticles] which results in increased expression of FCGR4 mRNA (PMID 21641980)
- [Succimer binds to Magnetite Nanoparticles] which results in decreased expression of FGD2 mRNA (PMID 21641980)
- [Succimer co-treated with Magnetite Nanoparticles] results in decreased expression of FGD2 mRNA (PMID 26378955)
- [Succimer co-treated with Magnetite Nanoparticles] results in increased expression of FGD3 mRNA (PMID 26378955)
- [Succimer binds to Magnetite Nanoparticles] which results in decreased expression of FGD4 mRNA (PMID 21641980)
- [Succimer co-treated with Magnetite Nanoparticles] results in decreased expression of FGD4 mRNA (PMID 26378955)
- [Succimer co-treated with Magnetite Nanoparticles] results in decreased expression of FGF1 mRNA (PMID 26378955)
- [Succimer co-treated with Magnetite Nanoparticles] results in decreased expression of FHIT mRNA (PMID 26378955)
- [Succimer binds to Magnetite Nanoparticles] which results in decreased expression of FIP1L1 mRNA (PMID 21641980)
- [Succimer binds to Magnetite Nanoparticles] which results in decreased expression of FLI1 mRNA (PMID 21641980)
- [Succimer binds to Magnetite Nanoparticles] which results in decreased expression of FMN1 mRNA (PMID 21641980)
- [Succimer binds to Magnetite Nanoparticles] which results in increased expression of FOSL1 mRNA (PMID 21641980)
- [Succimer binds to Magnetite Nanoparticles] which results in increased expression of FOSL2 mRNA (PMID 21641980)
- [Succimer binds to Magnetite Nanoparticles] which results in decreased expression of FOXP1 mRNA (PMID 21641980)
- [Succimer co-treated with Magnetite Nanoparticles] results in decreased expression of FOXP1 mRNA (PMID 26378955)
- [Succimer binds to Magnetite Nanoparticles] which results in decreased expression of FRMD4B mRNA (PMID 21641980)
- [Succimer binds to Magnetite Nanoparticles] which results in increased expression of FSCN1 mRNA (PMID 21641980)
- [Succimer binds to Magnetite Nanoparticles] which results in decreased expression of FUBP1 mRNA (PMID 21641980)
- [Succimer binds to Magnetite Nanoparticles] which results in decreased expression of FUS mRNA (PMID 21641980)
- [Succimer co-treated with Magnetite Nanoparticles] results in decreased expression of FUS mRNA (PMID 26378955)
- [Succimer binds to Magnetite Nanoparticles] which results in decreased expression of FXYD2 mRNA (PMID 21641980)
- [Succimer binds to Magnetite Nanoparticles] which results in increased expression of FYCO1 mRNA (PMID 21641980)
- [Succimer co-treated with Magnetite Nanoparticles] results in increased expression of FYCO1 mRNA (PMID 26378955)
- [Succimer binds to Magnetite Nanoparticles] which results in decreased expression of FZD7 mRNA (PMID 21641980)
- [Succimer co-treated with Magnetite Nanoparticles] results in decreased expression of FZD7 mRNA (PMID 26378955)
- [Succimer binds to Magnetite Nanoparticles] which results in decreased expression of G2E3 mRNA (PMID 21641980)
- [Succimer co-treated with Magnetite Nanoparticles] results in decreased expression of G2E3 mRNA (PMID 26378955)
- [Succimer binds to Magnetite Nanoparticles] which results in increased expression of GABPB1 mRNA (PMID 21641980)
- [Succimer binds to Magnetite Nanoparticles] which results in increased expression of GADD45A mRNA (PMID 21641980)
- [Succimer binds to Magnetite Nanoparticles] which results in increased expression of GADD45B mRNA (PMID 21641980)
- [Succimer co-treated with Magnetite Nanoparticles] affects the expression of GALNT1 mRNA (PMID 26378955)
- [Succimer co-treated with Magnetite Nanoparticles] results in decreased expression of GALNT7 mRNA (PMID 26378955)
- [Succimer binds to Magnetite Nanoparticles] which results in increased expression of GARIN5A mRNA (PMID 21641980)
- [Succimer binds to Magnetite Nanoparticles] which results in decreased expression of GAS5 mRNA (PMID 21641980)
- [Succimer binds to Magnetite Nanoparticles] which results in decreased expression of GAS6 mRNA (PMID 21641980)
- [Succimer co-treated with Magnetite Nanoparticles] results in decreased expression of GAS6 mRNA (PMID 26378955)
- [Succimer binds to Magnetite Nanoparticles] which results in decreased expression of GASK1B mRNA (PMID 21641980)
- [Succimer binds to Magnetite Nanoparticles] which results in increased expression of GBP1 mRNA (PMID 21641980)
- [Succimer binds to Magnetite Nanoparticles] which results in increased expression of GBP6 mRNA (PMID 21641980)
- [Succimer binds to Magnetite Nanoparticles] which results in increased expression of GCH1 mRNA (PMID 21641980)
- [Succimer co-treated with Magnetite Nanoparticles] results in increased expression of GCH1 mRNA (PMID 26378955)
- [Succimer binds to Magnetite Nanoparticles] which results in increased expression of GCLM mRNA (PMID 21641980)
- [Succimer co-treated with Magnetite Nanoparticles] results in increased expression of GCLM mRNA (PMID 26378955)
- [Succimer binds to Magnetite Nanoparticles] which results in decreased expression of GDA mRNA (PMID 21641980)
- [Succimer co-treated with Magnetite Nanoparticles] results in decreased expression of GDA mRNA (PMID 26378955)
- [Succimer binds to Magnetite Nanoparticles] which results in increased expression of GFOD1 mRNA (PMID 21641980)
- [Succimer binds to Magnetite Nanoparticles] which results in decreased expression of GJA1 mRNA (PMID 21641980)
- [Succimer co-treated with Magnetite Nanoparticles] affects the expression of GJA1 mRNA (PMID 26378955)
- [Succimer co-treated with Magnetite Nanoparticles] results in increased expression of GLI3 mRNA (PMID 26378955)
- [Succimer binds to Magnetite Nanoparticles] which results in increased expression of GLRX mRNA (PMID 21641980)
- [Succimer co-treated with Magnetite Nanoparticles] results in increased expression of GLRX mRNA (PMID 26378955)
- [Succimer binds to Magnetite Nanoparticles] which results in decreased expression of GMNN mRNA (PMID 21641980)
- [Succimer binds to Magnetite Nanoparticles] which results in decreased expression of GMPS mRNA (PMID 21641980)
- [Succimer co-treated with Magnetite Nanoparticles] results in decreased expression of GNA13 mRNA (PMID 26378955)
- [Succimer co-treated with Magnetite Nanoparticles] results in decreased expression of GNAI2 mRNA (PMID 26378955)
- [Succimer co-treated with Magnetite Nanoparticles] results in decreased expression of GNAQ mRNA (PMID 26378955)
- [Succimer binds to Magnetite Nanoparticles] which results in increased expression of GNG4 mRNA (PMID 21641980)
- [Succimer binds to Magnetite Nanoparticles] which results in decreased expression of GOLGA4 mRNA (PMID 21641980)
- [Succimer binds to Magnetite Nanoparticles] which results in decreased expression of GPATCH4 mRNA (PMID 21641980)
- [Succimer binds to Magnetite Nanoparticles] which results in decreased expression of GPBP1 mRNA (PMID 21641980)
- [Succimer co-treated with Magnetite Nanoparticles] results in decreased expression of GPD2 mRNA (PMID 26378955)
- [Succimer binds to Magnetite Nanoparticles] which results in increased expression of GPR150 mRNA (PMID 21641980)
- [Succimer binds to Magnetite Nanoparticles] which results in decreased expression of GPR155 mRNA (PMID 21641980)
- [Succimer binds to Magnetite Nanoparticles] which results in increased expression of GPR84 mRNA (PMID 21641980)
